zotepine
organism not stated, Comparative Toxicogenomics Database, MeSH C022172

Zotepine results in decreased expression of mRNA:
- CHGB (PMID 10869885)
